7,8-dihydroneopterin triphosphate biosynthesis in Gallus gallus (Chicken)

Class: Cofactor biosynthesis

Sub-pathway: 7,8-dihydroneopterin triphosphate from GTP
Step 1 of 1: GTP cyclohydrolase 1, gene GCH1, UniProt P50141, EC 3.5.4.16
  GTP + H2O = 7,8-dihydroneopterin 3'-triphosphate + formate + H(+) [RHEA:17473]
  Regulation: GTP shows a positive allosteric effect, and tetrahydrobiopterin inhibits the enzyme activity. Zinc is required for catalytic activity. Inhibited by Mg(2+).
  Location: Cytoplasm. Nucleus
  Function: May positively regulate nitric oxide synthesis in endothelial cells. May be involved in dopamine synthesis. May modify pain sensitivity and persistence.
  Evidence for the pathway: by similarity
